PRMT8, protein arginine methyltransferase 8 (Homo sapiens)
==========================================================

Lipid-related gene in the LIPID MAPS Proteome Database (LMP001632). Gene ID 56341. UniProt Q59GT2, Q9NR22.

Synonyms: HRMT1L3; HRMT1L4
Map Location: 12p13.3
Summary: Arginine methylation is a widespread posttranslational modification mediated by arginine methyltransferases, such as PRMT8. Arginine methylation is involved in a number of cellular processes, including DNA repair, RNA transcription, signal transduction, protein compartmentalization, and possibly protein translation (Lee et al., 2005 [PubMed 16051612]).[supplied by OMIM, Mar 2008]
GO function: methyltransferase activity (IEA)
GO process: protein methylation (IEA)
Domains: Protein arginine N-methyltransferase; S-adenosyl-L-methionine-dependent methyltransferase